Compound: NAD+ (part 2 of 4)
KEGG compound C00003

Reactions
Androstenediol + NAD+ <=> Dehydroepiandrosterone + NADH + H+ (R03406, EC 1.1.1.51)
3-(3,5-Diiodo-4-hydroxyphenyl)lactate + NAD+ <=> 3,5-Diiodo-4-hydroxyphenylpyruvate + NADH + H+ (R03431, EC 1.1.1.37)
4-Hydroxy-2-quinolinecarboxylic acid + Oxygen + NADH + H+ <=> 7,8-Dihydro-7,8-dihydroxykynurenate + NAD+ (R03439, EC 1.14.99.2)
NAD+ + [Dinitrogen reductase] <=> Nicotinamide + ADP-D-ribosyl-[dinitrogen reductase] (R03447, EC 2.4.2.37)
1-Acyl-2-oleoyl-sn-glycero-3-phosphocholine + NAD+ <=> 1-Acyl-2-linoleoyl-sn-glycero-3-phosphocholine + NADH + H+ (R03475)
1-Acyl-2-oleoyl-sn-glycero-3-phosphocholine + Oxygen + NADH + H+ <=> 1-Acyl-2-[(S)-12-hydroxyoleoyl]-sn-glycero-3-phosphocholine + NAD+ + H2O (R03476)
5-O-Methyl-myo-inositol + NAD+ <=> 2D-5-O-Methyl-2,3,5/4,6-pentahydroxycyclohexanone + NADH + H+ (R03497, EC 1.1.1.143)
3alpha,7alpha,12alpha-Trihydroxy-5beta-cholestan-26-al + NAD+ + H2O <=> 3alpha,7alpha,12alpha-Trihydroxy-5beta-cholestanoate + NADH + H+ (R03506)
Benzene + Oxygen + NADH + H+ <=> cis-1,2-Dihydrobenzene-1,2-diol + NAD+ (R03543, EC 1.14.12.3)
Butanal + NADH + H+ <=> 1-Butanol + NAD+ (R03544, EC 1.1.1.-)
Toluene + Oxygen + NADH + H+ <=> Toluene-cis-dihydrodiol + NAD+ (R03559, EC 1.14.12.11)
Toluene + Oxygen + NADH + H+ <=> o-Cresol + NAD+ + H2O (R03560, EC 1.14.13.243)
D-Apiitol + NAD+ <=> D-Apiose + NADH + H+ (R03577, EC 1.1.1.114)
Indan-1-ol + NAD+ <=> Indanone + NADH + H+ (R03582, EC 1.1.1.112)
L-Glycol + NAD+ <=> 2-Hydroxycarbonyl compound + NADH + H+ (R03584, EC 1.1.1.185)
Morphine + NAD+ <=> Morphinone + NADH + H+ (R03591, EC 1.1.1.218)
o-Cresol + Oxygen + NADH + H+ <=> 2,3-Dihydroxytoluene + NAD+ + H2O (R03608, EC 1.14.13.243)
Ephedrine + NAD+ <=> (R)-2-Methylimino-1-phenylpropan-1-ol + NADH + H+ (R03614, EC 1.5.1.18)
Phthalate + Oxygen + NADH + H+ <=> cis-4,5-Dihydroxycyclohexa-1(6),2-diene-1,2-dicarboxylate + NAD+ (R03630, EC 1.14.12.7)
Taxifolin + Oxygen + NADH + H+ <=> 2,3-Dihydrogossypetin + NAD+ + H2O (R03637, EC 1.14.13.19)
Vitamin K + NADH + H+ <=> Reduced Vitamin K + NAD+ (R03643, EC 1.6.5.2)
(S,S)-Butane-2,3-diol + NAD+ <=> (S)-Acetoin + NADH + H+ (R03707, EC 1.1.1.76)
3-(2-Hydroxyphenyl)propanoate + NAD+ <=> trans-2-Hydroxycinnamate + NADH + H+ (R03709, EC 1.3.1.11)
(2S)-2-{[1-(R)-Carboxyethyl]amino}pentanoate + NAD+ + H2O <=> L-Norvaline + Pyruvate + NADH + H+ (R03732, EC 1.5.1.28)
Threonate + NAD+ <=> 3-Dehydro-L-threonate + NADH + H+ (R03733, EC 1.1.1.129)
(+)-cis-Sabinol + NAD+ <=> (+)-Sabinone + NADH + H+ (R03745, EC 1.1.1.228)
(R)-1-Aminopropan-2-ol + NAD+ <=> Aminoacetone + NADH + H+ (R03759, EC 1.1.1.75)
Asparagusate + NADH + H+ <=> 3-Sulfanyl-2-(sulfanylmethyl)propanoate + NAD+ (R03761, EC 1.8.1.11)
23,24-Dihydrocucurbitacin B + NAD+ <=> Cucurbitacin B + NADH + H+ (R03763, EC 1.3.1.5)
5,12-Dihydroxanthommatin + NAD+ <=> Xanthommatin + NADH + H+ (R03787, EC 1.3.1.41)
(R)-Mandelate + NAD+ <=> alpha-Oxo-benzeneacetic acid + NADH + H+ (R03790, EC 1.1.1.379)
(S)-Mandelate + NAD+ <=> alpha-Oxo-benzeneacetic acid + NADH + H+ (R03792, EC 1.1.1.-)
Dihydrolipoylprotein + NAD+ <=> Lipoylprotein + NADH + H+ (R03815, EC 1.8.1.4)
Phylloquinone + NADH + H+ <=> Phylloquinol + NAD+ (R03816, EC 1.6.5.2)
dTDP-galactose + H2O + 2 NAD+ <=> dTDP-D-galacturonate + 2 NADH + 2 H+ (R03826, EC 1.1.1.186)
Corticosterone + NAD+ <=> 11-Dehydrocorticosterone + NADH + H+ (R03847, EC 1.1.1.-)
Leukotriene B4 + NAD+ <=> 12-Keto-leukotriene B4 + H+ + NADH (R03863, EC 1.3.1.48)
(S)-Methylmalonate semialdehyde + NAD+ + H2O <=> Methylmalonate + NADH + H+ (R03869, EC 1.2.1.3)
1,2-Dihydrosantonin + NAD+ <=> alpha-Santonin + NADH + H+ (R03882, EC 1.3.1.47)
10-Hydroxydecanoic acid + NAD+ <=> 10-Oxodecanoate + NADH + H+ (R03886, EC 1.1.1.66)
2-Aminomuconate semialdehyde + NAD+ + H2O <=> 2-Aminomuconate + H+ + NADH (R03889, EC 1.2.1.32)
Protein dithiol + NAD+ <=> Protein disulfide + NADH + H+ (R03913, EC 1.8.1.8)
L-Rhamnofuranose + NAD+ <=> L-Rhamnono-1,4-lactone + NADH + H+ (R03942, EC 1.1.1.173)
(-)-Perillyl alcohol + NAD+ <=> Perillyl aldehyde + NADH + H+ (R03945, EC 1.1.1.144)
Precorrin 2 + NAD+ <=> Sirohydrochlorin + NADH + H+ (R03947, EC 1.3.1.76)
2-Butyne-1,4-diol + NAD+ <=> 4-Hydroxy-2-butynal + NADH + H+ (R03963, EC 1.1.1.165)
2-Hydroxybiphenyl + Oxygen + NADH + H+ <=> Biphenyl-2,3-diol + NAD+ + H2O (R03964, EC 1.14.13.44)
Anthraniloyl-CoA + Oxygen + 2 NADH + 2 H+ <=> 2-Amino-5-oxocyclohex-1-enecarbonyl-CoA + H2O + 2 NAD+ (R03998, EC 1.14.13.40)
2-Acetamidofluorene + NAD+ + H2O <=> N-Hydroxy-2-acetamidofluorene + NADH + H+ (R04046, EC 1.7.1.12)
2-Deoxy-D-gluconate + NAD+ <=> 3-Dehydro-2-deoxy-D-gluconate + NADH + H+ (R04049, EC 1.1.1.125)
Imidazole-4-acetaldehyde + NAD+ + H2O <=> Imidazole-4-acetate + NADH + H+ (R04065, EC 1.2.1.3)
Imidazole-4-acetate + Oxygen + NADH + H+ <=> 4-Imidazolone-5-acetate + NAD+ + H2O (R04066, EC 1.14.13.5)
NAD+ + Peptide diphthamide <=> Nicotinamide + Peptide N-(ADP-D-ribosyl)diphthamide (R04074, EC 2.4.2.36)
Toluene-cis-dihydrodiol + NAD+ <=> 2,3-Dihydroxytoluene + NADH + H+ (R04088, EC 1.3.1.19)
cis-1,2-Dihydronaphthalene-1,2-diol + NAD+ <=> Naphthalene-1,2-diol + NADH + H+ (R04115, EC 1.3.1.29)
Transferrin[Fe(II)]2 + NAD+ + H+ <=> Transferrin[Fe(III)]2 + NADH (R04123, EC 1.16.1.2)
2,6-Dihydroxypyridine + Oxygen + NADH + H+ <=> 2,3,6-Trihydroxypyridine + NAD+ + H2O (R04130, EC 1.14.13.10)
Lithocholic acid + NAD+ <=> 3-Oxo-5beta-cholanate + NADH + H+ (R04139, EC 1.1.1.52)
5-Acetamidopentanoate + NADH + H+ + CO2 <=> 6-Acetamido-2-oxohexanoate + NAD+ + H2O (R04142, EC 1.2.4.-)
(+)-cis-3,4-Dihydrophenanthrene-3,4-diol + NAD+ <=> Phenanthrene-3,4-diol + NADH + H+ (R04151, EC 1.3.1.49)
21-Hydroxypregnenolone + NAD+ <=> 11-Deoxycorticosterone + NADH + H+ (R04163, EC 1.1.1.145, 5.3.3.1)
NAD+ + ADP-D-ribosyl-acceptor <=> Nicotinamide + ADP-D-ribosyl-acceptor + H+ (R04176, EC 2.4.2.30)
(S)-3-(Imidazol-5-yl)lactate + NAD+ <=> Imidazol-5-yl-pyruvate + NADH + H+ (R04185, EC 1.1.1.111)
2,3,4,5-Tetrahydrodipicolinate + NAD+ + H2O <=> (2S,4S)-4-Hydroxy-2,3,4,5-tetrahydrodipicolinate + NADH + H+ (R04198, EC 1.17.1.8)
(2R,4S)-2,4-Diaminopentanoate + H2O + NAD+ <=> 2-Amino-4-oxopentanoic acid + Ammonia + NADH + H+ (R04200, EC 1.4.1.12, 1.4.1.26)
(2S,3S)-3-Hydroxy-2-methylbutanoyl-CoA + NAD+ <=> 2-Methylacetoacetyl-CoA + NADH + H+ (R04203, EC 1.1.1.178, 1.1.1.35)
4-Phospho-D-erythronate + NAD+ <=> 2-Oxo-3-hydroxy-4-phosphobutanoate + NADH + H+ (R04210, EC 1.1.1.290)
4-Nitroquinoline N-oxide + 2 NADH + 2 H+ <=> 4-Hydroxyaminoquinoline N-oxide + 2 NAD+ + H2O (R04228, EC 1.7.1.9)
Propane-1,2-diol 1-phosphate + NAD+ <=> Hydroxyacetone phosphate + NADH + H+ (R04236, EC 1.1.1.7)
Phosphonoacetaldehyde + NAD+ + H2O <=> Phosphonoacetate + NADH + H+ (R04251, EC 1.2.1.-)
7alpha-Hydroxycholesterol + NAD+ <=> 7alpha-Hydroxycholest-4-en-3-one + NADH + H+ (R04263, EC 1.1.1.181)
2-Hydroxy-2-hydropyrone-4,6-dicarboxylate + NAD+ <=> 2-Pyrone-4,6-dicarboxylate + NADH + H+ (R04278, EC 1.1.1.312)
4-Hydroxyphenylethanol + NAD+ <=> 4-Hydroxyphenylacetaldehyde + NADH + H+ (R04304, EC 1.1.1.90)
trans-4-Hydroxycyclohexanecarboxylate + NAD+ <=> 4-Oxocyclohexanecarboxylate + NADH + H+ (R04307, EC 1.1.1.226)
Etiocholanolone + NAD+ <=> 5beta-Androstane-3,17-dione + NADH + H+ (R04309, EC 1.1.1.152, 1.1.1.50)
Androstan-3alpha,17beta-diol + NAD+ <=> Dihydrotestosterone + NADH + H+ (R04330, EC 1.1.1.239, 1.1.1.357)
Thiomorpholine 3-carboxylate + NAD+ <=> 3,4-Dehydrothiomorpholine-3-carboxylate + NADH + H+ (R04339, EC 1.5.1.25)
2-Dehydro-3-deoxy-D-xylonate + NAD+ <=> 5-Hydroxy-2,4-dioxopentanoate + NADH (R04375, EC 1.1.1.-)
(6S,9R)-Vomifoliol + NAD+ <=> Dehydrovomifoliol + NADH + H+ (R04412, EC 1.1.1.221)
2-Hydroxy-5-carboxymethylmuconate semialdehyde + NAD+ + H2O <=> 5-Carboxymethyl-2-hydroxymuconate + NADH + H+ (R04418, EC 1.1.1.312, 1.2.1.60)
(2R,3S)-3-Isopropylmalate + NAD+ <=> (2S)-2-Isopropyl-3-oxosuccinate + NADH + H+ (R04426, EC 1.1.1.85)
Butyryl-[acp] + NAD+ <=> But-2-enoyl-[acyl-carrier protein] + NADH + H+ (R04429, EC 1.3.1.9, 2.3.1.-)
L-1-Pyrroline-3-hydroxy-5-carboxylate + NAD+ + 2 H2O <=> L-erythro-4-Hydroxyglutamate + NADH + H+ (R04444, EC 1.2.1.88)
3beta-Hydroxy-4beta-methyl-5alpha-cholest-7-ene-4alpha-carboxylate + NAD+ <=> 4alpha-Methyl-5alpha-cholest-7-en-3-one + CO2 + NADH + H+ (R04483, EC 1.1.1.170)
3alpha,7alpha-Dihydroxy-5beta-cholestan-26-al + NAD+ + H2O <=> 3alpha,7alpha-Dihydroxy-5beta-cholestanate + NADH + H+ (R04506, EC 1.2.1.3)
(15S)-15-Hydroxy-5,8,11-cis-13-trans-eicosatetraenoate + NAD+ <=> 15-OxoETE + NADH + H+ (R04517, EC 1.1.1.232)
3-Hydroxy-2-methylpyridine-4,5-dicarboxylate + NADH + H+ <=> 2-Methyl-3-hydroxy-5-formylpyridine-4-carboxylate + H2O + NAD+ (R04524, EC 1.2.1.100)
(5Z)-11alpha-Hydroxy-9,15-dioxoprostanoate + NAD+ <=> (5Z,13E)-11alpha-Hydroxy-9,15-dioxoprost-5,13-dienoate + NADH + H+ (R04556, EC 1.3.1.48)
Stizolobate + NADH + H+ <=> 4-(L-Alanin-3-yl)-2-hydroxy-cis,cis-muconate 6-semialdehyde + NAD+ (R04598, EC 1.13.11.29)
Stizolobinate + NADH + H+ <=> 5-(L-Alanin-3-yl)-2-hydroxy-cis,cis-muconate 6-semialdehyde + NAD+ (R04600, EC 1.13.11.30)
16alpha-Hydroxyandrost-4-ene-3,17-dione + H+ + NADH <=> 16alpha-Hydroxydehydroepiandrosterone + NAD+ (R04678, EC 1.1.1.145, 5.3.3.1)
Estriol + NAD+ <=> 16alpha-Hydroxyestrone + NADH + H+ (R04681, EC 1.1.1.62)
(2R,5S)-2,5-Diaminohexanoate + H2O + NAD+ <=> 2-Amino-5-oxohexanoate + Ammonia + NADH + H+ (R04687, EC 1.4.1.12)
Dodecanoyl-[acyl-carrier protein] + NAD+ <=> trans-Dodec-2-enoyl-[acp] + NADH + H+ (R04724, EC 1.3.1.9, 2.3.1.-)
(S)-3-Hydroxyhexadecanoyl-CoA + NAD+ <=> 3-Oxopalmitoyl-CoA + NADH + H+ (R04737, EC 1.1.1.211, 1.1.1.35)
(S)-3-Hydroxytetradecanoyl-CoA + NAD+ <=> 3-Oxotetradecanoyl-CoA + NADH (R04739, EC 1.1.1.211, 1.1.1.35)
(S)-3-Hydroxydodecanoyl-CoA + NAD+ <=> 3-Oxododecanoyl-CoA + NADH + H+ (R04741, EC 1.1.1.211, 1.1.1.35)
(S)-Hydroxydecanoyl-CoA + NAD+ <=> 3-Oxodecanoyl-CoA + NADH + H+ (R04743, EC 1.1.1.211, 1.1.1.35)
(S)-3-Hydroxyoctanoyl-CoA + NAD+ <=> 3-Oxooctanoyl-CoA + NADH + H+ (R04745, EC 1.1.1.211, 1.1.1.35)
(S)-Hydroxyhexanoyl-CoA + NAD+ <=> 3-Oxohexanoyl-CoA + NADH + H+ (R04748, EC 1.1.1.211, 1.1.1.35)
3alpha,7alpha,26-Trihydroxy-5beta-cholestane + NAD+ <=> 3alpha,7alpha-Dihydroxy-5beta-cholestan-26-al + NADH + H+ (R04805, EC 1.1.1.1)
(24R,25R)-3alpha,7alpha,24-Trihydroxy-5beta-cholestanoyl-CoA + NAD+ <=> 3alpha,7alpha-Dihydroxy-5beta-24-oxocholestanoyl-CoA + NADH + H+ (R04810, EC 1.1.1.-)
(24R,25R)-3alpha,7alpha,12alpha,24-Tetrahydroxy-5beta-cholestanoyl-CoA + NAD+ <=> 3alpha,7alpha,12alpha-Trihydroxy-5beta-24-oxocholestanoyl-CoA + NADH + H+ (R04812, EC 1.1.1.-)
3alpha,7alpha-Dihydroxy-5beta-cholestane + NAD+ <=> 7alpha-Hydroxy-5beta-cholestan-3-one + NADH + H+ (R04818, EC 1.1.1.50)
3alpha,7alpha,12alpha-Trihydroxy-5beta-cholestane + NAD+ <=> 7alpha,12alpha-Dihydroxy-5beta-cholestan-3-one + NADH + H+ (R04824, EC 1.1.1.50)
Tetrahydrocortisone + NAD+ <=> 17alpha,21-Dihydroxy-5beta-pregnane-3,11,20-trione + NADH + H+ (R04829, EC 1.1.1.50)
Cortolone + NAD+ <=> Tetrahydrocortisone + NADH + H+ (R04831, EC 1.1.1.53)
Urocortisol + NAD+ <=> Dihydrocortisol + NADH + H+ (R04832, EC 1.1.1.50)
Cortol + NAD+ <=> Urocortisol + NADH + H+ (R04834, EC 1.1.1.53)
3alpha,11beta,21-Trihydroxy-20-oxo-5beta-pregnan-18-al + NAD+ <=> 11beta,21-Dihydroxy-3,20-oxo-5beta-pregnan-18-al + NADH + H+ (R04835, EC 1.1.1.50)
Tetrahydrocorticosterone + NAD+ <=> 11beta,21-Dihydroxy-5beta-pregnane-3,20-dione + NADH + H+ (R04837, EC 1.1.1.50)
3alpha,21-Dihydroxy-5beta-pregnane-11,20-dione + NAD+ <=> 21-Hydroxy-5beta-pregnane-3,11,20-trione + NADH + H+ (R04842, EC 1.1.1.50)
3alpha,20alpha,21-Trihydroxy-5beta-pregnan-11-one + NAD+ <=> 3alpha,21-Dihydroxy-5beta-pregnane-11,20-dione + NADH + H+ (R04844, EC 1.1.1.53)
Pregnanolone + NAD+ <=> 5beta-Pregnane-3,20-dione + NADH + H+ (R04845, EC 1.1.1.50)
Pregnanediol + NAD+ <=> Pregnanolone + NADH + H+ (R04847, EC 1.1.1.53)
11-Deoxycortisol + H+ + NADH <=> 17alpha,21-Dihydroxypregnenolone + NAD+ (R04849, EC 1.1.1.145, 5.3.3.1)
Homoisocitrate + NAD+ <=> Oxaloglutarate + NADH + H+ (R04862, EC 1.1.1.286, 1.1.1.87)
Imidazol-5-yl-pyruvate + NADH + H+ <=> Imidazole lactate + NAD+ (R04876)
3,4-Dihydroxyphenylethyleneglycol + NAD+ <=> 3,4-Dihydroxymandelaldehyde + NADH + H+ (R04880, EC 1.1.1.1)
3,4-Dihydroxymandelaldehyde + NAD+ + H2O <=> 3,4-Dihydroxymandelate + NADH + H+ (R04882, EC 1.2.1.5)
3-Methoxy-4-hydroxyphenylacetaldehyde + NAD+ + H2O <=> Homovanillate + NADH + H+ (R04888, EC 1.2.1.5)
3-Methoxy-4-hydroxyphenylglycolaldehyde + NAD+ + H2O <=> 3-Methoxy-4-hydroxymandelate + NADH + H+ (R04891, EC 1.2.1.5)
5-Hydroxyindoleacetaldehyde + NAD+ + H2O <=> 5-Hydroxyindoleacetate + H+ + NADH (R04903, EC 1.2.1.3)
5-(2'-Formylethyl)-4,6-dihydroxypicolinate + NAD+ + H2O <=> 5-(2'-Carboxyethyl)-4,6-dihydroxypicolinate + NADH + H+ (R04916, EC 1.2.1.-)
Hexanoyl-[acp] + NAD+ <=> trans-Hex-2-enoyl-[acp] + NADH + H+ (R04955, EC 1.3.1.9, 2.3.1.-)
Octanoyl-[acp] + NAD+ <=> trans-Oct-2-enoyl-[acp] + NADH + H+ (R04958, EC 1.3.1.9, 2.3.1.-)
Decanoyl-[acp] + NAD+ <=> trans-Dec-2-enoyl-[acp] + NADH + H+ (R04961, EC 1.3.1.9, 2.3.1.-)
Tetradecanoyl-[acp] + NAD+ <=> trans-Tetradec-2-enoyl-[acp] + NADH + H+ (R04966, EC 1.3.1.9, 2.3.1.-)
Hexadecanoyl-[acp] + NAD+ <=> trans-Hexadec-2-enoyl-[acp] + NADH + H+ (R04969, EC 1.3.1.9, 2.3.1.-)
Methylimidazole acetaldehyde + NAD+ + H2O <=> Methylimidazoleacetic acid + NADH + H+ (R04996, EC 1.2.1.5)
N-Succinyl-L-glutamate 5-semialdehyde + NAD+ + H2O <=> N-Succinyl-L-glutamate + NADH + H+ (R05049, EC 1.2.1.71)
N4-Acetylaminobutanal + NAD+ + H2O <=> 4-Acetamidobutanoate + NADH + H+ (R05050, EC 1.2.1.3)
L-erythro-4-Hydroxyglutamate + NADH + H+ <=> L-4-Hydroxyglutamate semialdehyde + NAD+ + H2O (R05051, EC 1.2.1.88)
(S)-3-Hydroxyisobutyrate + NAD+ <=> (S)-Methylmalonate semialdehyde + NADH + H+ (R05066, EC 1.1.1.31, 1.1.1.35)
Isopyridoxal + NAD+ <=> 5-Pyridoxolactone + NADH + H+ (R05084, EC 1.1.1.416)
3-Butyn-1-al + NAD+ + H2O <=> 3-Butynoate + NADH + H+ (R05119)
Terephthalate + Oxygen + NADH + H+ <=> (3S,4R)-3,4-Dihydroxycyclohexa-1,5-diene-1,4-dicarboxylate + NAD+ (R05148, EC 1.14.12.15)
4-Hydroxyquinoline + Oxygen + NADH + H+ <=> Quinoline-3,4-diol + NAD+ + H2O (R05154, EC 1.14.13.62)
2-Aminobenzenesulfonate + Oxygen + NADH + H+ <=> 3-Sulfocatechol + Ammonia + NAD+ (R05156, EC 1.14.12.14)
Quinolin-2-ol + Oxygen + NADH + H+ <=> 2,5,6-Trihydroxy-5,6-dihydroquinoline + NAD+ (R05157, EC 1.14.12.16)
Quinolin-2-ol + Oxygen + NADH + H+ <=> Quinolin-2,8-diol + NAD+ + H2O (R05158, EC 1.14.13.61)
Precorrin 3A + Oxygen + NADH + H+ <=> Precorrin 3B + NAD+ + H2O (R05217, EC 1.14.13.83)
p-Cumic alcohol + NAD+ <=> 4-Isopropylbenzaldehyde + NADH + H+ (R05232)
trans-3-Chloro-2-propene-1-ol + NAD+ <=> trans-3-Chloroallyl aldehyde + NADH + H+ (R05233, EC 1.1.1.1)
cis-3-Chloro-2-propene-1-ol + NAD+ <=> cis-3-Chloroallyl aldehyde + NADH + H+ (R05234, EC 1.1.1.1)
4-Isopropylbenzaldehyde + NAD+ + H2O <=> p-Cumate + NADH + H+ (R05235, EC 1.2.1.29)
cis,cis-4-Hydroxymuconic semialdehyde + NAD+ + H2O <=> 2-Maleylacetate + NADH + H+ (R05236, EC 1.2.1.61)
cis-2,3-Dihydro-2,3-dihydroxybiphenyl + NAD+ <=> Biphenyl-2,3-diol + NADH + H+ (R05239, EC 1.3.1.56)
cis-2,3-Dihydroxy-2,3-dihydro-p-cumate + NAD+ <=> 2,3-Dihydroxy-p-cumate + NADH + H+ (R05240, EC 1.3.1.58)
cis-2,3-Dihydro-2,3-dihydroxy-4'-chlorobiphenyl + NAD+ <=> 2,3-Dihydroxy-4'-chlorobiphenyl + NADH + H+ (R05241, EC 1.3.1.56)
2,5-Dichloro-2,5-cyclohexadiene-1,4-diol + NAD+ <=> 2,5-Dichlorohydroquinone + NADH + H+ (R05243, EC 1.3.1.-)
p-Cumate + Oxygen + NADH + H+ <=> cis-2,3-Dihydroxy-2,3-dihydro-p-cumate + NAD+ (R05247, EC 1.14.12.25)
4-Chlorobiphenyl + Oxygen + NADH + H+ <=> cis-2,3-Dihydro-2,3-dihydroxy-4'-chlorobiphenyl + NAD+ (R05261, EC 1.14.12.18)
Biphenyl + Oxygen + NADH + H+ <=> cis-2,3-Dihydro-2,3-dihydroxybiphenyl + NAD+ (R05263, EC 1.14.12.18)
4-Sulfobenzyl alcohol + NAD+ <=> 4-Sulfobenzaldehyde + NADH + H+ (R05271, EC 1.1.1.257)
4-Sulfobenzaldehyde + NAD+ + H2O <=> 4-Sulfobenzoate + NADH + H+ (R05272, EC 1.2.1.62)
Vanillate + NAD+ + H2O <=> 4-Hydroxy-3-methoxy-benzaldehyde + Oxygen + NADH + H+ (R05273, EC 1.2.3.9)
Vanillate + Oxygen + NADH + H+ <=> 3,4-Dihydroxybenzoate + NAD+ + H2O + Formaldehyde (R05274, EC 1.14.13.82)
cis-4,5-Dihydroxycyclohexa-1(6),2-diene-1,2-dicarboxylate + NAD+ <=> 4,5-Dihydroxyphthalate + NADH + H+ (R05275, EC 1.3.1.64)
Toluene-4-sulfonate + Oxygen + NADH + H+ <=> 4-Sulfobenzyl alcohol + NAD+ + H2O (R05281, EC 1.14.13.-)
4-Methylbenzyl alcohol + NAD+ <=> p-Tolualdehyde + NADH + H+ (R05282, EC 1.1.1.90)
6-Hydroxyhexanoic acid + NAD+ <=> Adipate semialdehyde + NADH + H+ (R05283, EC 1.1.1.258)
Chloroacetaldehyde + NAD+ + H2O <=> Chloroacetic acid + NADH + H+ (R05286, EC 1.2.1.3)
Toluate + Oxygen + NADH + H+ <=> cis-1,2-Dihydroxy-4-methylcyclohexa-3,5-diene-1-carboxylate + NAD+ (R05290, EC 1.14.12.-)
cis-1,2-Dihydroxy-4-methylcyclohexa-3,5-diene-1-carboxylate + NAD+ <=> 4-Methylcatechol + CO2 + NADH + H+ (R05292, EC 1.3.1.67)
Toluene-4-sulfonate + Oxygen + NADH + H+ <=> 4-Methylcatechol + Sulfite + NAD+ (R05294, EC 1.14.12.14, 1.14.12.-)
3-Hydroxypimeloyl-CoA + NAD+ <=> 3-Oxopimeloyl-CoA + NADH + H+ (R05305, EC 1.1.1.259, 1.1.1.35)
Formaldehyde + Mycothiol + NAD+ <=> S-Formylmycothiol + NADH + H+ (R05307, EC 1.2.1.-)
1,6-Dihydroxy-5-methylcyclohexa-2,4-dienecarboxylate + NAD+ <=> 2,3-Dihydroxytoluene + CO2 + NADH + H+ (R05309, EC 1.3.1.-)
cis-1,2-Dihydroxy-1,2-dihydrodibenzothiophene + NAD+ <=> 1,2-Dihydroxydibenzothiophene + NADH + H+ (R05310, EC 1.3.1.60)
Pimeloyl-CoA + NAD+ <=> 6-Carboxyhex-2-enoyl-CoA + NADH + H+ (R05311, EC 1.3.1.62)
5,6-Dihydroxy-3-methyl-2-oxo-1,2,5,6-tetrahydroquinoline + NAD+ <=> 5,6-Dihydroxy-3-methyl-2-oxo-1,2-dihydroquinoline + NADH + H+ (R05312, EC 1.3.1.65)
cis-1,2-Dihydro-3-ethylcatechol + NAD+ <=> 3-Ethylcatechol + NADH + H+ (R05313, EC 1.3.1.66)
1,2-Dihydroxy-6-methylcyclohexa-3,5-dienecarboxylate + NAD+ <=> 2,3-Dihydroxytoluene + NADH + CO2 + H+ (R05314, EC 1.3.1.68)
(1S,3R,4S)-3,4-Dihydroxycyclohexane-1-carboxylate + NAD+ <=> (1S,4S)-4-Hydroxy-3-oxocyclohexane-1-carboxylate + NADH + H+ (R05315, EC 1.1.1.166)
Tetradecanoyl-CoA + NADH + Oxygen + H+ <=> (E)-11-Tetradecenoyl-CoA + NAD+ + 2 H2O (R05321)
Tetradecanoyl-CoA + NADH + Oxygen + H+ <=> (Z)-11-Tetradecenoyl-CoA + NAD+ + 2 H2O (R05322)
3-Methylbenzyl alcohol + NAD+ <=> 3-Methylbenzaldehyde + NADH + H+ (R05347, EC 1.1.1.90)
2-Methylbenzyl alcohol + NAD+ <=> 2-Methylbenzaldehyde + NADH + H+ (R05348, EC 1.1.1.90)
Fluoren-9-ol + NAD+ <=> Fluoren-9-one + NADH + H+ (R05349, EC 1.1.1.256)
Ethylene oxide + CoA + NAD+ <=> Acetyl-CoA + NADH + H+ (R05351, EC 1.1.1.-)
(S)-1-Phenylethanol + NAD+ <=> Acetophenone + NADH + H+ (R05352, EC 1.1.1.311)
2-Hydroxy-5-methyl-cis,cis-muconic semialdehyde + NAD+ + H2O <=> 2-Hydroxy-5-methyl-cis,cis-muconate + NADH + H+ (R05353, EC 1.2.1.85)
Styrene-cis-2,3-dihydrodiol + NAD+ <=> 3-Vinylcatechol + NADH + H+ (R05354, EC 1.3.1.19)
2-Chloromaleylacetate + NADH <=> 2-Maleylacetate + NAD+ + Cl- (R05355, EC 1.3.1.32)
cis-2,3-Dihydrodiol 1,1,1-trichloro-2,2-bis(4'-chlorophenyl)ethane + NAD+ <=> 2,3-Dihydroxy-1,1,1-trichloro-2,2-bis(4'-chlorophenyl)ethane + NADH + H+ (R05395, EC 1.3.1.-)
3,6-Dichloro-cis-1,2-dihydroxycyclohexa-3,5-diene + NAD+ <=> 3,6-Dichlorocatechol + NADH + H+ (R05397, EC 1.3.1.119)
2-Hydroxy-1,4-benzoquinone + NADH + H+ <=> Benzene-1,2,4-triol + NAD+ (R05399, EC 1.6.5.7)
Carbazole + Oxygen + NADH + H+ <=> 2'-Aminobiphenyl-2,3-diol + NAD+ (R05414, EC 1.14.12.22)
Styrene + Oxygen + NADH + H+ <=> Styrene-cis-2,3-dihydrodiol + NAD+ (R05417, EC 1.14.12.-)
2,4,5-Trichlorophenoxyacetic acid + Oxygen + NADH + H+ <=> 2,4,5-Trichlorophenol + Glyoxylate + NAD+ + H2O (R05418, EC 1.14.13.-)
Fluorene + Oxygen + NADH + H+ <=> Fluoren-9-ol + NAD+ + H2O (R05422, EC 1.14.12.12, 1.14.12.-)
Fluorene + Oxygen + NADH + H+ <=> (+)-(3S,4R)-cis-3,4-Dihydroxy-3,4-dihydrofluorene + NAD+ (R05423, EC 1.14.12.12)
Ethylbenzene + Oxygen + NADH + H+ <=> (S)-1-Phenylethanol + NAD+ + H2O (R05425, EC 1.14.12.12)
(S)-1-Phenylethanol + Oxygen + NADH + H+ <=> Acetophenone + NAD+ + 2 H2O (R05426, EC 1.14.12.12)
o-Toluate + Oxygen + NADH + H+ <=> 1,2-Dihydroxy-6-methylcyclohexa-3,5-dienecarboxylate + NAD+ (R05428, EC 1.14.12.-)
1,4-Dichlorobenzene + Oxygen + NADH + H+ <=> 3,6-Dichloro-cis-1,2-dihydroxycyclohexa-3,5-diene + NAD+ (R05429, EC 1.14.12.26)
2 Indanone + Oxygen + 2 NADH + 2 H+ <=> 2 Dihydrocoumarin + 2 NAD+ (R05430, EC 1.14.12.-)
2 Indanone + Oxygen + 2 NADH + 2 H+ <=> 2 3-Hydroxy-1-indanone + 2 NAD+ (R05431, EC 1.14.12.-)
Dibenzofuran + Oxygen + NADH + H+ <=> 2,2',3-Trihydroxybiphenyl + NAD+ (R05434, EC 1.14.12.-)
Fluoren-9-one + Oxygen + 2 NADH <=> 3,4-Dihydroxy-3,4-dihydro-9-fluorenone + 2 NAD+ (R05435, EC 1.14.12.-)
2 2-Indanone + Oxygen + 2 NADH + 2 H+ <=> 2 3-Isochromanone + 2 NAD+ (R05437, EC 1.14.12.-)
Dibenzo-p-dioxin + Oxygen + NADH + H+ <=> 2,2',3-Trihydroxydiphenylether + NAD+ (R05439, EC 1.14.12.-)
Ethylbenzene + Oxygen + NADH + H+ <=> cis-1,2-Dihydro-3-ethylcatechol + NAD+ (R05440, EC 1.14.12.-)
Ethylene + Oxygen + NADH + H+ <=> Ethylene oxide + NAD+ + H2O (R05444, EC 1.14.13.69)
2,6-Dichlorophenol + Oxygen + NADH + H+ <=> 2,6-Dichlorohydroquinone + NAD+ + H2O (R05448, EC 1.14.13.-)
2-Hydroxyphenylacetate + Oxygen + NADH + H+ <=> Homogentisate + NAD+ + H2O (R05450, EC 1.14.13.-)
1,1-Dichloro-2,2-bis(4-chlorophenyl)ethylene + NADH + H+ + Oxygen <=> cis-3-[2,2-Dichloro-1-(4-chlorophenyl)vinyl]-6-chlorocyclohexa-3,5-diene-1,2-diol + NAD+ (R05475, EC 1.14.12.-)
Streptomycin 6-phosphate + NADH + H+ <=> Dihydrostreptomycin 6-phosphate + NAD+ (R05515)
3-(2-Hydroxyphenyl)propanoate + ATP + CoA + FAD + NAD+ <=> Salicylate + AMP + Diphosphate + FADH2 + Acetyl-CoA + NADH + H+ (R05537)
Galactitol 1-phosphate + NAD+ <=> D-Tagatose 6-phosphate + NADH + H+ (R05571, EC 1.1.1.251)
(2S)-[(R)-Hydroxy(phenyl)methyl]succinyl-CoA + NAD+ <=> (S)-2-Benzoylsuccinyl-CoA + NADH + H+ (R05575, EC 1.1.1.429)
6-Hydroxycyclohex-1-ene-1-carbonyl-CoA + NAD+ <=> 6-Oxocyclohex-1-ene-1-carbonyl-CoA + NADH + H+ (R05581, EC 1.1.1.368)
2-Hydroxycyclohexane-1-carbonyl-CoA + NAD+ <=> 2-Oxocyclohexane-1-carbonyl-CoA + NADH + H+ (R05582, EC 1.1.1.-)
D-Arabitol + NAD+ <=> D-Xylulose + NADH + H+ (R05604, EC 1.1.1.11)
Sorbitol 6-phosphate + NAD+ <=> beta-D-Fructose 6-phosphate + NADH + H+ (R05607, EC 1.1.1.140)
Benzoate + NADH + H+ + Oxygen <=> (1R,6S)-1,6-Dihydroxycyclohexa-2,4-diene-1-carboxylate + NAD+ (R05621, EC 1.14.12.10)
1-Hydroxy-2-naphthoate + NADH + H+ + Oxygen <=> Naphthalene-1,2-diol + CO2 + NAD+ + H2O (R05632, EC 1.14.13.1, 1.14.13.135)
2-Carboxybenzaldehyde + NAD+ + H2O <=> Phthalate + NADH + H+ (R05643, EC 1.2.1.78)
1-Hydroxy-2-naphthaldehyde + NAD+ + H2O <=> 1-Hydroxy-2-naphthoate + NADH + H+ (R05649, EC 1.2.1.-)
Phenanthrene + Oxygen + NADH + H+ <=> Phenanthrene-9,10-oxide + H2O + NAD+ (R05653, EC 1.14.13.-)
Phenanthrene + Oxygen + NADH + H+ <=> Phenanthrene-1,2-oxide + H2O + NAD+ (R05654, EC 1.14.13.-)
Phenanthrene + Oxygen + NADH + H+ <=> 1-Phenanthrol + H2O + NAD+ (R05655, EC 1.14.13.-)
m-Methylbenzoate + NADH + Oxygen + H+ <=> 1,6-Dihydroxy-5-methylcyclohexa-2,4-dienecarboxylate + NAD+ (R05665, EC 1.14.12.-)
Toluene + NADH + H+ + Oxygen <=> 4-Cresol + NAD+ + H2O (R05666, EC 1.14.13.236)
ATP + NAD+ <=> 3'-Keto-3'-deoxy-ATP + NADH + H+ (R05668, EC 1.-.-.-)
Sulcatol + NAD+ <=> Sulcatone + NADH + H+ (R05678, EC 1.1.1.260)
sn-Glycerol 1-phosphate + NAD+ <=> Glycerone phosphate + NADH + H+ (R05679, EC 1.1.1.261)
O-Phospho-4-hydroxy-L-threonine + NAD+ <=> 2-Amino-3-oxo-4-phosphonooxybutyrate + NADH + H+ (R05681, EC 1.1.1.262)
L-Idonate + NAD+ <=> 5-Dehydro-D-gluconate + NADH + H+ (R05683, EC 1.1.1.264, 1.1.1.366)
3-Methylbutanol + NAD+ <=> 3-Methylbutanal + NADH + H+ (R05685, EC 1.1.1.265)
(R)-2-Hydroxypropyl-CoM + NAD+ <=> 2-Oxopropyl-CoM + NADH + H+ (R05689, EC 1.1.1.268)
(S)-2-Hydroxypropyl-CoM + NAD+ <=> 2-Oxopropyl-CoM + NADH + H+ (R05690, EC 1.1.1.269)
(S)-3-Sulfolactate + NAD+ <=> 3-Sulfopyruvate + NADH + H+ (R05693, EC 1.1.1.310)
4-Hydroxy-3-methoxy-benzaldehyde + NAD+ + H2O <=> Vanillate + NADH + H+ (R05699, EC 1.2.1.67)
Coniferyl aldehyde + H2O + NAD+ <=> Ferulate + NADH + H+ (R05700, EC 1.2.1.68)
Reduced FMN + NAD+ <=> FMN + NADH + H+ (R05705, EC 1.5.1.36, 1.5.1.39)
2 Mycothiol + NAD+ <=> Mycothione + NADH + H+ (R05715, EC 1.8.1.15)
2 Nitric oxide + 2 Oxygen + NADH + H+ <=> 2 Nitrate + NAD+ (R05724, EC 1.14.12.17)
Propylene + NADH + H+ + Oxygen <=> (2R)-1,2-Epoxypropane + NAD+ + H2O (R05729, EC 1.14.13.69)
Propylene + NADH + H+ + Oxygen <=> (S)-1,2-Epoxypropane + NAD+ + H2O (R05730, EC 1.14.13.69)
Phosphonic acid + NAD+ + H2O <=> Orthophosphate + NADH + H+ (R05746, EC 1.20.1.1)
Cobalt-precorrin 6 + NADH + H+ <=> Cobalt-dihydro-precorrin 6 + NAD+ (R05812, EC 1.3.1.106)
Xylitol + NAD+ <=> L-Xylulose + NADH + H+ (R05831, EC 1.1.1.15)
O-Phospho-4-hydroxy-L-threonine + NAD+ <=> 3-Amino-2-oxopropyl phosphate + NADH + H+ + CO2 (R05837, EC 1.1.1.262)
Phenanthrene + NADH + H+ + Oxygen <=> (+)-cis-3,4-Dihydrophenanthrene-3,4-diol + NAD+ (R05843, EC 1.13.11.-)
2 Reduced [2Fe-2S] ferredoxin + NAD+ + H+ <=> 2 Oxidized [2Fe-2S] ferredoxin + NADH (R05875, EC 1.18.1.3, 1.18.1.7)
(+)-trans-Carveol + NAD+ <=> (+)-(S)-Carvone + NADH + H+ (R06117, EC 1.1.1.275)
(R,R)-Tartaric acid + NAD+ <=> 2-Hydroxy-3-oxosuccinate + NADH + H+ (R06180, EC 1.1.1.93)
2 Mycothiol + NAD+ <=> Mycothione + NADH + H+ (R06289, EC 1.8.1.15)
Abietal + H2O + NAD+ <=> Abietate + NADH + 2 H+ (R06357, EC 1.2.1.74)
Perillyl aldehyde + H2O + NAD+ <=> Perillic acid + NADH + H+ (R06366, EC 1.2.1.3)
(1R,2R,4R)-Dihydrocarveol + NAD+ <=> (1R,4R)-Dihydrocarvone + NADH + H+ (R06376, EC 1.1.1.296)
(1R,2R,4S)-Iso-dihydrocarveol + NAD+ <=> (1R,4S)-Iso-dihydrocarvone + NADH + H+ (R06377, EC 1.1.1.296)
(1R,2S,4R)-Neo-dihydrocarveol + NAD+ <=> (1R,4R)-Dihydrocarvone + NADH + H+ (R06378, EC 1.1.1.296)
(1R,2S,4S)-Neoiso-dihydrocarveol + NAD+ <=> (1R,4S)-Iso-dihydrocarvone + NADH + H+ (R06379, EC 1.1.1.296)
(1S,2S,4R)-Iso-dihydrocarveol + NAD+ <=> (1S,4R)-Iso-dihydrocarvone + NADH + H+ (R06382, EC 1.1.1.296)
(1S,2S,4S)-Dihydrocarveol + NAD+ <=> (1S,4S)-Dihydrocarvone + NADH + H+ (R06383, EC 1.1.1.296)
(1S,2R,4R)-Neoiso-dihydrocarveol + NAD+ <=> (1S,4R)-Iso-dihydrocarvone + NADH + H+ (R06384, EC 1.1.1.296)
(1S,2R,4S)-Neo-dihydrocarveol + NAD+ <=> (1S,4S)-Dihydrocarvone + NADH + H+ (R06385, EC 1.1.1.296)
(R)-Limonene + NADH + Oxygen + H+ <=> Limonene-1,2-epoxide + NAD+ + H2O (R06398, EC 1.14.13.107)
Limonene-1,2-diol + NAD+ <=> (1S,4R)-1-Hydroxy-2-oxolimonene + NADH + H+ (R06399, EC 1.1.1.297)
alpha-Pinene + NADH + H+ + Oxygen <=> alpha-Pinene-oxide + NAD+ + H2O (R06406, EC 1.14.13.-)
(Z)-2-Methyl-5-isopropylhexa-2,5-dienal + NAD+ + H2O <=> cis-2-Methyl-5-isopropylhexa-2,5-dienoic acid + NADH + H+ (R06407, EC 1.2.1.-)
